Sodium sulphate ameliorates hypercholesterolemia and hepatic insulin resistance in mice fed an HCD
Sodium sulphate ameliorates hypercholesterolemia via the upregulation of Cyp7a1 in hepatocytes and alleviates hepatic insulin resistance via the downregulation of Trib3 in mice with high cholesterol diets. Yanhong Yang, et al. Exp Ther Med. 2024 Sep;28(3). PMC11273247, F11

Sodium sulphate ameliorates hypercholesterolemia and hepatic insulin resistance in mice fed an HCD. Sodium sulphate inhibits the highly expressed TRB3 in the hepatocytes of mice fed an HCD, to attenuate the hepatic insulin resistance of these mice. In the enterocytes of the ileum, FGF15 expression is downregulated following the administration of sodium sulphate to mice fed an HCD. In addition, the hepatic expression of KLB, which is the co-receptor of FGFR4 for FGF15 binding, is significantly downregulated by sodium sulphate, and reduces the activation of JNK, which is downstream of the FGF15/FGFR4-KLB signaling pathway. The activation of c-Jun, which is the major target of p-JNK, is notably reduced, and the expression of Cyp7a1, which is inhibited by p-c-Jun, is significantly increased, which enhances the conversion of cholesterols to bile acids in these mice. HCD, high cholesterol diet; TRB3, tribbles homolog 3; FGF, fibroblast growth factor; FGFR, FGF receptor; KLB, Klotho β; JNK, c-Jun N-terminal kinase; p-, phosphorylated; IRS1, insulin receptor substrate 1; PDK1, 3-phosphoinositide-dependent kinase 1; FXR, farnesoid X receptor

Candidate Homo sapiens genes, from OCR of the figure and alias matching: IRS1, PDK1, CYP7A1, FGFR4
